Reaction: 4'-O-methylnorbelladine,NADPH---hemoprotein reductase:oxygen oxidoreductase (noroxomaritidine-forming)
KEGG reaction R11482

Equation
4'-O-Methylnorbelladine + [Reduced NADPH---hemoprotein reductase] + Oxygen <=> (4aS,10bR)-Noroxomaritidine + [Oxidized NADPH---hemoprotein reductase] + 2 H2O

Compounds
  H2O (C00001, H2O)
  Oxygen (C00007, O2)
  [Reduced NADPH---hemoprotein reductase] (C03024)
  [Oxidized NADPH---hemoprotein reductase] (C03161)
  4'-O-Methylnorbelladine (C16702, C16H19NO3)
  (4aS,10bR)-Noroxomaritidine (C21405)

Substrate-product pairs
  4'-O-Methylnorbelladine / (4aS,10bR)-Noroxomaritidine (RC03449)

Pathways
  Isoquinoline alkaloid biosynthesis (map00950)

Enzymes
  noroxomaritidine synthase (EC 1.14.19.50)

Orthologs
  noroxomaritidine synthase (CYP96T1, K21208)

Cross-references
  RHEA: 51263
